iron-regulated surface determinant protein B
KEGG ortholog K25117
Symbol: isdB

Functional classification:
* KEGG Orthology (KO) > Brite Hierarchies > Protein families: signaling and cellular processes > Transporters
* Transporters > ABC transporters, prokaryotic type > Metallic cation, iron-siderophore and vitamin B12 transporters > Heme transporter

Cross-references:
* COG: COG5386
* TC: 9.A.39.1.1

References:
* Bowden CFM et al. Structure-function analyses reveal key features in Staphylococcus aureus IsdB-associated unfolding of the heme-binding pocket of human hemoglobin. J Biol Chem 293:177-190 (2018) PMID:29109153
